Ribosomal scanning and start codon recognition

Organism: Homo sapiens
Source: Reactome R-HSA-72702

The 80S ribosome bound to the mRNA moves along the mRNA molecule from its initial site to the initiation codon and forms a 48S complex, in which the initiation codon is base paired to the anticodon of the Met-tRNAi. Proper recognition of the AUG initiation codon depends on base pairing with the anticodon of the Met-tRNAi and requires eIF1, eIF1A, eIF2 and eIF5.
Evidence (PubMed): 7000367, 592399, 641056, 9732867

Parent pathway: Cap-dependent Translation Initiation

Steps in order:

(1) Ribosomal scanning
Equation: 43S:mRNA:eIF4F:eIF4B:eIF4H + ATP => ADP + Pi + 48S complex
Compartment: cytosol
Catalysed by: eIF1, translation initiation factor activity
Activated by: ATP
The mRNA-bound ribosomal complex moves along the 5'-untranslated region (5'-UTR) of the mRNA from its initial site to the initiation codon to form a 48S complex, in which the initiation codon (AUG) is base paired to the anticodon of the Met-tRNAi. It is not known whether eIF4A (or another ATPase, such as DED1) facilitates scanning by melting mRNA secondary structures or by actively propelling the ribosome.
Where:
  43S:mRNA:eIF4F:eIF4B:eIF4H = complex of eIF4H, messenger RNA, 43S complex, eIF4B, eIF4F
  43S complex = complex of 40S ribosomal complex, eIF3 subunits complex, EIF1AX, ternary complex
  40S ribosomal complex = complex of RPS13, RPS14, RPS7, RPS3, RPS20, RPS29, RPS18, RPS26, RPS19, RPS8, RPS12, RPS27A(77-156), RPS15A, RPS21, RPS28, FAU, RPS24, RPS6, RPS25, RPS4X,RPS4Y1,RPS4Y2, RPS9, RPS23, RPS5, RPS17, RPS16, RPS3A, RPS27,RPS27L, 18S rRNA (X03205), RPS15, RPSA, RPS11, RPS10, RPS2(1-293)
  RPS4X,RPS4Y1,RPS4Y2 = any of RPS4X, RPS4Y1, RPS4Y2
  RPS27,RPS27L = any of RPS27, RPS27L
  eIF3 subunits complex = complex of EIF3J, eIF3m, eIF3c, EIF3H, EIF3D, EIF3A, EIF3G, EIF3I, eIF3k, eIF3e, eIF3l, EIF3B, EIF3F
  ternary complex = complex of Met-tRNAi, eIF2:GTP
  eIF2:GTP = complex of GTP, MP
  MP = complex of EIF2S3, EIF2S2, EIF2S1
  eIF4F = complex of eIF4A subunits complex, EIF4G1, eIF4E
  eIF4A subunits complex = complex of EIF4A1, EIF4A2
  48S complex = complex of eIF4H, messenger RNA, 43S complex, eIF4B, eIF4F
Evidence (PubMed): 7000367, 10364207, 592399, 8943342, 641056, 9045610
Follows, from another pathway: Formation of translation initiation complexes containing mRNA that does not circularize (in Translation initiation complex formation)
Next: step 2

(2) Start codon recognition
Equation: eIF1 + MP + 48S complex + eIF5 + EIF1AX => eIF1 + MP + 48S complex + eIF5 + EIF1AX
Compartment: cytosol
Catalysed by: eIF1, translation initiation factor activity
The AUG initiation codon in the mRNA is recognized by base pairing with the anticodon of the Met-tRNAi. This reaction requires eIF1, eIF1A, eIF2 and eIF5.
Evidence (PubMed): 9732867
Leads on, in another pathway, to: eIF2:GTP is hydrolyzed, eIFs are released (in GTP hydrolysis and joining of the 60S ribosomal subunit)

Participating genes (60): EIF1AX, EIF2S1, EIF2S2, EIF2S3, EIF3A, EIF3B, EIF3C, EIF3D, EIF3E, EIF3F, EIF3G, EIF3H, EIF3I, EIF3J, EIF3K, EIF3L, EIF3M, EIF4A1, EIF4A2, EIF4B, EIF4E, EIF4G1, EIF4H, EIF5, FAU, RPS10, RPS11, RPS12, RPS13, RPS14, RPS15, RPS15A, RPS16, RPS17, RPS18, RPS19, RPS2, RPS20, RPS21, RPS23, RPS24, RPS25, RPS26, RPS27, RPS27A, RPS27L, RPS28, RPS29, RPS3, RPS3A, RPS4X, RPS4Y1, RPS4Y2, RPS5, RPS6, RPS7, RPS8, RPS9, RPSA, X03205